Caption: Choline metabolic pathway. Choline is an essential biological molecule for all cells and is required for the synthesis of phosphatidylcholine and sphingomyelin, which are the major components of the plasma membrane. New cell membrane synthesis requires the rate-limiting step of choline uptake, followed by phospholipid biosynthesis. Choline is also a precursor for the neurotransmitter acetylcholine and the methyl donor betaine, which are involved in several important biological functions. Betaine, an oxidized metabolite of choline, is a source of methyl groups for the production of S-adenosylmethionine (SAM), which serves as a substrate for DNA and histone methyltransferases, and is thus required for the establishment and maintenance of the epigenome. Epigenetic mechanisms play important roles in biology and human diseases. ADP, adenosine diphosphate; ATP, adenosine triphosphate; BHMT, betaine-homocysteine methyltransferase; VB12, vitamin B12; CDP, cytidine diphosphate; CK, choline kinase; CMP, cytidine monophosphate; CO, choline oxidase; CPT, choline phosphotransferase; DAG, diacylglycerol; CTP, cytidine triphosphate; methyl-THF, 5-methyltetrahydrofolate; MTHF, 5,10-methylene-tetrahydrofolate; PCP, phosphatidylcholine:ceramide choline phosphotransferase; Pcyt1, CTP:phosphocholine cytidyltransferase; PEMT, phosphatidylethanolamine N-methyltransferase; PLA, phospholipase A2; PPi, pyrophosphate; SAH, S-adenosylhomocysteine; SAM, S-adenosylmethionine; THF, tetrahydrofolate.
Paper: Functional Expression of Choline Transporters in the Blood–Brain Barrier. Masato Inazu. Nutrients. 2019 Oct;11(10):2265. PMC6835570, F2
Pathway figure: Choline metabolic pathway
